Enzyme: (S)-N-acetyl-1-phenylethylamine hydrolase
EC 3.5.1.85
Class: Hydrolases > Acting on carbon-nitrogen bonds, other than peptide bonds > In linear amides
Systematic name: (S)-N-acetylphenylethylamine:H2O hydrolase

Reaction
  N-acetylphenylethylamine + H2O = phenylethylamine + acetate

Reactions in KEGG
  N-(2-Phenylethyl)-acetamide + H2O <=> Phenethylamine + Acetate (R07301)

Substrates
  N-acetylphenylethylamine; H2O

Products
  phenylethylamine; acetate

Comment
  Inhibited by phenylmethanesulfonyl fluoride. Some related acetylated compounds are hydrolysed with variable enantiomeric selectivities.

History
  EC 3.5.1.85 created 2000, modified 2002

References
  Brunella A et al. Production, purification, and characterization of a highly enantioselective (S)-N-acetyl-1-phenylethyl amidohydrolase from Rhodococcus. Appl Microbiol Biotechnol 47:515-520 (1997)
